Left side:
- a 3-O-[beta-D-galactosyl-(1->3)-N-acetyl-alpha-D-galactosaminyl]-L-seryl-[protein]: GENERIC:13922; reactive part a 3-O-[beta-D-galactosyl-(1->3)-N-acetyl-alpha-D-galactosaminyl]-L-serine residue (CHEBI:137949)
- CMP-N-acetyl-beta-neuraminate [CMP-N-acetyl-β-neuraminate(2−)]: CHEBI:57812; formula C20H29N4O16P, charge -2; SMILES CC(=O)N[C@H]1[C@H]([C@H](O)[C@H](O)CO)O[C@](OP(=O)([O-])OC[C@H]2O[C@@H](n3ccc(N)nc3=O)[C@H](O)[C@@H]2O)(C(=O)[O-])C[C@@H]1O
Right side:
- a 3-O-[N-acetyl-alpha-neuraminyl-(2->3)-beta-D-galactosyl-(1->3)-N-acetyl-alpha-D-galactosaminyl]-L-seryl-[protein]: GENERIC:14416; reactive part O(3)-[N-acetyl-alpha-neuraminyl-(2->3)-beta-D-galactosyl-(1->3)-N-acetyl-alpha-D-galactosaminyl]-L-serine residue (CHEBI:139597)
- CMP [cytidine 5'-monophosphate(2−)]: CHEBI:60377; formula C9H12N3O8P, charge -2; SMILES Nc1ccn([C@@H]2O[C@H](COP(=O)([O-])[O-])[C@@H](O)[C@H]2O)c(=O)n1
- H(+) [hydron]: CHEBI:15378; formula H, charge 1; SMILES [H+]
Reaction SMILES (left to right): *N[C@@H](CO[C@H]1O[C@H](CO)[C@H](O)[C@H](O[C@@H]2O[C@H](CO)[C@H](O)[C@H](O)[C@H]2O)[C@H]1NC(C)=O)C(*)=O.[H][C@@]1([C@H](O)[C@H](O)CO)O[C@](OP(=O)([O-])OC[C@H]2O[C@@H](N3C=CC(N)=NC3=O)[C@H](O)[C@@H]2O)(C(=O)[O-])C[C@H](O)[C@H]1NC(C)=O>>*N[C@@H](CO[C@H]1O[C@H](CO)[C@H](O)[C@H](O[C@@H]2O[C@H](CO)[C@H](O)[C@H](O[C@]3(C(=O)[O-])C[C@H](O)[C@@H](NC(C)=O)[C@]([H])([C@H](O)[C@H](O)CO)O3)[C@H]2O)[C@H]1NC(C)=O)C(*)=O.NC1=NC(=O)N([C@@H]2O[C@H](COP(=O)([O-])[O-])[C@@H](O)[C@H]2O)C=C1.[H+]
Status: approved, chemically balanced.

Enzymes curated in Swiss-Prot (4 proteins, 4 organisms):
- Homo sapiens (Human): ST3GAL1, CMP-N-acetylneuraminate-beta-galactosamide-alpha-2,3-sialyltransferase 1 (Q11201; physiological direction left-to-right; experimental; PMID:31719620)
- Mus musculus (Mouse): St3gal1, CMP-N-acetylneuraminate-beta-galactosamide-alpha-2,3-sialyltransferase 1 (P54751; physiological direction left-to-right; by similarity)
- Pan troglodytes (Chimpanzee): ST3GAL1, CMP-N-acetylneuraminate-beta-galactosamide-alpha-2,3-sialyltransferase 1 (Q6KB59; physiological direction left-to-right; by similarity)
- Sus scrofa (Pig): ST3GAL1, CMP-N-acetylneuraminate-beta-galactosamide-alpha-2,3-sialyltransferase 1 (Q02745; physiological direction left-to-right; by similarity)

Literature: PMID:19820709, PMID:438196, PMID:438198, PMID:34117223, PMID:31719620

These participants make up RHEA:56204: a 3-O-[beta-D-galactosyl-(1->3)-N-acetyl-alpha-D-galactosaminyl]-L-seryl-[protein] + CMP-N-acetyl-beta-neuraminate = a 3-O-[N-acetyl-alpha-neuraminyl-(2->3)-beta-D-galactosyl-(1->3)-N-acetyl-alpha-D-galactosaminyl]-L-seryl-[protein] + CMP + H(+)
Gene Ontology function: GO:0003836 beta-galactoside (CMP) alpha-2,3-sialyltransferase activity
Cross-references: MetaCyc 2.4.99.4-RXN; KEGG R05913
Specific form of: a beta-D-galactosyl-(1->3)-N-acetyl-alpha-D-galactosaminyl derivative + CMP-N-acetyl-beta-neuraminate = an N-acetyl-alpha-neuraminyl-(2->3)-beta-D-galactosyl-(1->3)-N-acetyl-alpha-D-galactosaminyl derivative + CMP + H(+) (RHEA:21616)
